# LexA regulon

Organism: Mycobacterium avium 104
Source: RegPrecise 3
Regulator type: Transcription factor
Regulation mode: repressor
Size: 13 genes in 9 operons
Method: comparative genomics reconstruction; positions are relative to the first gene's start codon

Regulated operons:
- dnaE2. Site: TCGAACATCAGTTCGA at -29 (score 5.5). Genes: dnaE2 (MAV_4335): DNA polymerase III alpha subunit (EC 2.7.7.7).
- Rv3074. Site: TCGAACACGTGTTCGA at -23 (score 5.9). Genes: Rv3074 (MAV_3980): Conserved hypothetical protein.
- alkB. Site: TCGAACGGATGTGCGA at -29 (score 5.4). Genes: alkB (MAV_1124): DNA repair system specific for alkylated DNA.
- splB. Site: TCGAACTGGTGTTCGA at -25 (score 5.4). Genes: splB (MAV_3456): DNA repair photolyase.
- Rv0336. Site: TCGAACATATGTGCGA at -8 (score 5.7). Genes: Rv0336 (MAV_4456): Conserved hypothetical protein.
- ruvC-ruvA-ruvB. Site: TCGAACAGCTGTTCTA at -33 (score 5.4). Genes: ruvC (MAV_3475): Crossover junction endodeoxyribonuclease RuvC (EC 3.1.22.4); ruvA (MAV_3474): Holliday junction DNA helicase RuvA; ruvB (MAV_3473): Holliday junction DNA helicase RuvB.
- lexA. Sites: TCGCTCGTGTGTTCGA at -287 (score 5); TCGAACACATGTTTGA at -48 (score 5.6). Genes: lexA (MAV_3614): SOS-response repressor and protease LexA (EC 3.4.21.88).
- recA-recX. Site: TCGAACACCTGTTCGG at -123 (score 5.4). Genes: recA (MAV_3627): Recombinase A; recX (MAV_3626): Regulatory protein RecX.
- Rv3395c-COG0389. Site: TCGAACATGCGTTCGA at -52 (score 5.7). Genes: Rv3395c (MAV_4346): Recombinase-like hypothetical protein; COG0389 (MAV_4344): DNA polymerase-like protein PA0670.

Biological process: SOS response
Effector: DNA damage
Regulator family: LexA
Regulator locus tag: MAV_3614
Regulog: LexA - Mycobacteriaceae
